GIPR-RAMP3 complex
Homo sapiens, CORUM

Receptor activity-modulating proteins (RAMPs) are accessory molecules that form complexes with specific G protein-coupled receptors (GPCRs) and modulate their functions. RAMPs modulate both G protein dependent and independent signal transduction among the glucagon receptor family members in a receptor-specific manner (PMID: 35256936).

Functions: G-protein alpha-subunit binding; G protein-coupled receptor signaling pathway; cAMP-mediated signaling; gastric inhibitory peptide signaling pathway; arrestin family protein binding
Cell line: COS-7 cells; HEK293A cells
Purification: bioluminescence resonance energy transfer; immunostaining
Reference: PMID 35256936

Subunits (2):
- RAMP3 (receptor activity modifying protein 3): Receptor activity-modifying protein 3
- GIPR (gastric inhibitory polypeptide receptor): Gastric inhibitory polypeptide receptor
